Organism: Homo sapiens
Source: DIANA-TarBase

Experimentally supported targets (1):
- MKNK2 (MAPK interacting serine/threonine kinase 2)

microRNA: hsa-miR-1248
